Type: protein
Organism: Homo sapiens

Curated causal relations that act on it:
Macrophage_activation (phenotype) up-regulates the quantity of [this protein] (indirect).
  Evidence (PMID 10653850; Homo sapiens, macrophage): IL-18, originally described as IFN-γ-inducing factor, is secreted from activated macrophages and Kupffer cells (1–3). The major activity associated with this cytokine is induction of IFN-γ production from CD4+ Th1 cells, T cells, B cells and NK cells, especially in collaboration with IL-12. IL-12 and IL-18 acted in a synergistic manner for the development of T cells into IFN-γ-producing cells without their TCR engagement.

Caspase 1 complex (complex: CASP1) up-regulates the activity of [this protein] by cleavage at Asp36 (DDENLESdYFGKLES).
  Evidence (PMID 9334240; Homo sapiens, THP-1 cell): We also found two precursor hIL-18 (prohIL-18)-processing activities in the cytosol of THP.1 cells. These activities were blocked separately by the caspase inhibitors Ac-YVAD-CHO and Ac-DEVD-CHO. Further analyses of the partially purified enzymes revealed that one is caspase-1, which cleaves prohIL-18 at the Asp36-Tyr37 site to generate the mature hIL-18, and the other is caspase-3, which cleaves both precursor and mature hIL-18 at Asp71-Ser72 and Asp76-Asn77 to generate biologically inactive products.

Caspase 3 complex (complex: CASP3) up-regulates the activity of [this protein] by cleavage at Asp76 (MTDSDCRdNAPRTIF), Asp71 (PLFEDMTdSDCRDNA).
  Evidence (PMID 9334240; Homo sapiens, THP-1 cell): Involvement of caspase-1 and caspase-3 in the production and processing of mature human interleukin 18 in monocytic THP.1 cells. Further analyses of the partially purified enzymes revealed that one is caspase-1, which cleaves prohIL-18 at the Asp36-Tyr37 site to generate the mature hIL-18, and the other is caspase-3, which cleaves both precursor and mature hIL-18 at Asp71-Ser72 and Asp76-Asn77 to generate biologically inactive products.
  Evidence (PMID 9334240; Homo sapiens, THP-1 cell): We also found two precursor hIL-18 (prohIL-18)-processing activities in the cytosol of THP.1 cells. These activities were blocked separately by the caspase inhibitors Ac-YVAD-CHO and Ac-DEVD-CHO. Further analyses of the partially purified enzymes revealed that one is caspase-1, which cleaves prohIL-18 at the Asp36-Tyr37 site to generate the mature hIL-18, and the other is caspase-3, which cleaves both precursor and mature hIL-18 at Asp71-Ser72 and Asp76-Asn77 to generate biologically inactive products.

Regulated entity: IL18
Identifier: Q14116
Protein name: Interleukin-18